IGBP1: innate immunity interactions
Curated in InnateDB. Organism: Homo sapiens.

APP physically associates with IGBP1 (physical association). protein array, PMID 21832049